superpathway of L-asparagine biosynthesis

Organism: Escherichia coli K-12 MG1655
Source: EcoCyc 27.1

Identifier: PWY0-1325
Pathway class: Asparagine Biosynthesis
Sub-pathways: L-asparagine biosynthesis II; L-asparagine biosynthesis I
Evidence: experimental

Summary:
L-asparagine is synthesized in E. coli from L-aspartate by either of two reactions, utilizing either L-glutamine or ammonia as the amino group donor. Both reactions are ATP driven and yield AMP and pyrophosphate.

The first reaction is catalyzed only by asparagine synthetase B, while the second reaction is catalyzed by both asparagine synthetase A and asparagine synthetase B,

Null mutations in both encoding genes, asnA and asnB, result in asparagine auxotrophy, as does a null mutation only in asnB under conditions of ammonia-limited growth. A null mutation only in asnA has no observable phenotype.

The only known role of asparagine in the metabolism of E. coli is as a constituent of protein.

Review: Reitzer, L. (2004) "Biosynthesis of Glutamate, Aspartate, Asparagine, L-Alanine, and D-Alanine." EcoSal 3.6.1.3.

Steps:
[L-asparagine biosynthesis II]
1. L-aspartate + ammonium + ATP => H+ + L-asparagine + diphosphate + AMP (EC 6.3.1.1; ASNSYNA-RXN)
   enzyme: L-aspartate:ammonia ligase (AMP-forming), encoded by asnB (b0674); cofactors: Mg2+; Km L-aspartate 530 µM, ammonium 17000 µM; kcat ammonium 0.5 /s, L-aspartate 0.4 /s; evidence: experimental, PMID 7907328, 6102982
   enzyme: asparagine synthetase, encoded by asnA (b3744); cofactors: Mg2+; inhibited by ammonia (competitive), AMP (competitive), L-asparagine (competitive); Km ATP 270 µM; evidence: experimental, PMID 4895361, 4895362, 1369484
[L-asparagine biosynthesis I]
2. L-glutamine + L-aspartate + ATP + H2O => H+ + L-glutamate + L-asparagine + diphosphate + AMP (EC 6.3.5.4; ASNSYNB-RXN)
   enzyme: L-aspartate:L-glutamine amido-ligase (AMP-forming), encoded by asnB (b0674); cofactors: Mg2+; inhibited by L-glutamate γ-methyl ester (competitive), (2S, 3S)-3-methylaspartate (competitive), 3-sulfinoalanine (competitive), AMPPNP (competitive); Km L-glutamine 120 µM, L-glutamine 660 µM, L-aspartate 850 µM, ATP 260 µM; kcat L-glutamine 0.75 /s, ATP 0.8 /s, L-aspartate 0.57 /s, L-glutamine 0.59 /s; evidence: experimental, PMID 7907328, 6102982. Note: An N-adenylated sulfoximine inhibitor of the AsnA enzyme was shown to inhibit AsnB, but by a different kinetic mechanism [PMID 11551215]. Chemically defined L-aspartate analogs were competitive inhibitors with respect to L-aspartate, interacting with its binding site [PMID 8691431].

Genes (2): asnB, asnA
